MNXR205096: reaction in the MetaNetX namespace

Reaction: (11Z)-eicosenoyl-CoA + sn-glycerol 3-phosphate = 1-(11Z-Eicosenoyl)-Glycero-3-Phosphate + CoA
Mass and charge balanced.
Compounds:
- (11Z)-eicosenoyl-CoA (MNXM1103876; chebi:74069), C41H68N7O17P3S, charge -4, SMILES CCCCCCCC/C=C\CCCCCCCCCC(=O)SCCNC(=O)CCNC(=O)[C@H](O)C(C)(C)COP(=O)([O-])OP(=O)([O-])OC[C@H]1O[C@@H](N2C=NC3=C2N=CN=C3N)[C@H](O)[C@@H]1OP(=O)([O-])[O-]
- sn-glycerol 3-phosphate (MNXM66; chebi:57597), C3H7O6P, charge -2, SMILES O=P([O-])([O-])OC[C@H](O)CO
- 1-(11Z-Eicosenoyl)-Glycero-3-Phosphate (MNXM1560485; vmhM:M00442), C23H43O7P, charge -2, SMILES CCCCCCCCC=CCCCCCCCCCC(=O)OC[C@H](O)COP(=O)([O-])[O-]
- CoA (MNXM727276; chebi:57287), C21H32N7O16P3S, charge -4, SMILES CC(C)(COP(=O)([O-])OP(=O)([O-])OC[C@H]1O[C@@H](N2C=NC3=C2N=CN=C3N)[C@H](O)[C@@H]1OP(=O)([O-])[O-])[C@@H](O)C(=O)NCCC(=O)NCCS

The same reaction in each source database:
- VMH HMR_0509: Glycerol 3-phosphate + 11-cis-eicosenoyl-CoA => Coenzyme A + 1-(11Z-Eicosenoyl)-Glycero-3-Phosphate
